Complex: NR3C1-UXT complex
Species: Homo sapiens
Database: CORUM
Synonyms: GR-ART27 complex
Functions: nucleus; positive regulation of DNA-templated transcription; cellular response to glucocorticoid stimulus
Drugs: Using luciferase reporter gene experiments in HeLa cells, it was shown that dexamethasone increases the activity of the NR3C1-UXT complex (PMID: 11854421).
Cell line: in vitro
Purification: two hybrid; luminiscence technology
Reference: PMID 11854421

Subunits (2):
- NR3C1 (nuclear receptor subfamily 3 group C member 1): Glucocorticoid receptor
- UXT (ubiquitously expressed prefoldin like chaperone): Protein UXT
